RHEA:35051: N,N'-diacetylchitobiose(out) = N,N'-diacetylchitobiose(in)

Left side:
- N,N'-diacetylchitobiose (outside): CHEBI:28681; formula C16H28N2O11, charge 0; SMILES CC(=O)N[C@H]1[C@H](O[C@H]2[C@H](O)[C@@H](NC(C)=O)C(O)O[C@@H]2CO)O[C@H](CO)[C@@H](O)[C@@H]1O
Right side:
- N,N'-diacetylchitobiose (inside): CHEBI:28681; formula C16H28N2O11, charge 0; SMILES CC(=O)N[C@H]1[C@H](O[C@H]2[C@H](O)[C@@H](NC(C)=O)C(O)O[C@@H]2CO)O[C@H](CO)[C@@H](O)[C@@H]1O
Reaction SMILES (left to right): CC(=O)N[C@H]1[C@H](O[C@H]2[C@H](O)[C@@H](NC(C)=O)C(O)O[C@@H]2CO)O[C@H](CO)[C@@H](O)[C@@H]1O>>CC(=O)N[C@H]1[C@H](O[C@H]2[C@H](O)[C@@H](NC(C)=O)C(O)O[C@@H]2CO)O[C@H](CO)[C@@H](O)[C@@H]1O
Status: approved, transport across a membrane, chemically balanced.

Literature: PMID:8969203
